# WAP four-disulfide core domain protein 5
KEGG ortholog K23639
Symbol: WFDC5

Genes in model organisms
- Homo sapiens (human): WFDC5
- Mus musculus (house mouse): Wfdc5
- Rattus norvegicus (rat): Wfdc5
